MNXR171765: reaction in the MetaNetX namespace

Reaction: dTDP (MNXM152) + a 2'-deoxyribonucleoside 5'-diphosphate (MNXM732586) = dTTP (MNXM394) + a 2'-deoxyribonucleoside 5'-phosphate (MNXM6057)
Not balanced or not checked.

The same reaction in each source database:
- Rhea 62132: a 2'-deoxyribonucleoside 5'-phosphate + dTTP = a 2'-deoxyribonucleoside 5'-diphosphate + dTDP
